Ortholog: Straboviridae intron-associated endonuclease 1
KEGG ortholog K26041
Symbol: ITEVIR
EC: 3.1.-.-

Functional classification
- KEGG Orthology (KO) > Brite Hierarchies > Viral protein families > Viral proteins
- Viral proteins > dsDNA viruses (phages) > Escherichia phage

Cross-references
- GO: 1990238

References
- Chu FK et al. Characterization of the intron in the phage T4 thymidylate synthase gene and evidence for its self-excision from the primary transcript. Cell 45:157-66 (1986) PMID:3698096
- West DK et al. Evidence that the intron open reading frame of the phage T4 td gene encodes a specific endonuclease. J Biol Chem 264:10343-6 (1989) PMID:2543665
